# 2-Oxoglutarate + Thiamin diphosphate <=> 3-Carboxy-1-hydroxypropyl-ThPP + CO2
KEGG reaction R00621

Equation:
2-Oxoglutarate + Thiamin diphosphate <=> 3-Carboxy-1-hydroxypropyl-ThPP + CO2

Compounds:
  CO2 (C00011, CO2)
  2-Oxoglutarate (C00026, C5H6O5)
  Thiamin diphosphate (C00068, C12H19N4O7P2S)
  3-Carboxy-1-hydroxypropyl-ThPP (C05381, C16H25N4O10P2S)

Substrate-product pairs:
  Thiamin diphosphate / 3-Carboxy-1-hydroxypropyl-ThPP (RC00027)
  2-Oxoglutarate / 3-Carboxy-1-hydroxypropyl-ThPP (RC02743)

Pathways:
  Citrate cycle (TCA cycle) (map00020)
  Lipoic acid metabolism (map00785)

Modules:
  Citrate cycle (TCA cycle, Krebs cycle) (M00009)
  Citrate cycle, second carbon oxidation, 2-oxoglutarate => oxaloacetate (M00011)

Enzymes:
  oxoglutarate dehydrogenase (succinyl-transferring) (EC 1.2.4.2)

Orthologs:
  2-oxoglutarate dehydrogenase E1 component (OGDH, sucA, K00164): human OGDH, OGDHL; budding yeast KGD1; Arabidopsis AT3G55410, AT5G65750; E. coli sucA
  multifunctional 2-oxoglutarate metabolism enzyme (kgd, K01616)

Comment:
  2-oxoglutarate dehydrogenase complex: 2-oxoglutarate dehydrogenase (see R01700)
  TPP-dependent enzymatic reaction (see R00621+R03316)
  subsequently R03316
